3-Hydroxyanthranilate (cpd00483) in ModelSEED biochemistry

formula C7H6NO3, charge -1, mass 152.0; SMILES Nc1c(O)cccc1C(=O)[O-]; InChIKey WJXSWCUQABXPFS-UHFFFAOYSA-M

Synonyms: 2-amino-3-hydroxybenzoate; 3-Hydroxyanthranilic acid; 3-hydroxyanthranilic acid

KEGG C00632; MetaCyc 3-HYDROXY-ANTHRANILATE; ChEBI 36559; BiGG 3hanthrn

Formed in:
- O2 + Anthranilate + Tetrahydrobiopterin => H2O + Dihydrobiopterin + 3-Hydroxyanthranilate (rxn01327, EC 1.14.16.3)
- H2O + 3-Hydroxy-L-kynurenine => L-Alanine + H+ + 3-Hydroxyanthranilate (rxn01930, EC 3.7.1.3)
- o-Hydroxylaminobenzoate <=> 3-Hydroxyanthranilate (rxn07544, EC 5.4.99.-)
- H2O + 3-Hydroxykynurenine => L-Alanine + H+ + 3-Hydroxyanthranilate (rxn13182, EC 3.7.1.3)
- O2 + Anthranilate + FADH2 => H2O + FAD + 3-Hydroxyanthranilate (rxn16359, EC 1.14.14.8)
- O2 + Anthranilate + TETRA-H-BIOPTERIN => H2O + 3-Hydroxyanthranilate + BIOPTERIN (rxn17116, EC 1.14.16.3)
- CO2 + o-Aminophenol => ADP + 3-Hydroxyanthranilate (rxn31664, EC 4.1.1.-)
- 3-Hydroxyanthranilate [inside] <=> 3-Hydroxyanthranilate [outside] (rxn32916)
- PPi + 3-hydroxyanthranilate adenylate => ATP + H+ + 3-Hydroxyanthranilate (rxn58394)
- NAD + trans-2,3-dihydro-3-hydroxyanthranilic acid <=> NADH + 2 H+ + 3-Hydroxyanthranilate (rxn60291)
Consumed in:
- O2 + 3-Hydroxyanthranilate => 2-Amino-3-carboxymuconate semialdehyde (rxn01927, EC 1.13.11.6)
- O2 + 3-Hydroxyanthranilate => H2O2 + 6-Imino-5-oxocyclohexa-1,3-dienecarboxylate (rxn01928, EC 1.10.3.5)
- S-Adenosyl-L-methionine + 3-Hydroxyanthranilate => S-Adenosyl-homocysteine + H+ + 3-Hydroxy-4-methylanthranilate (rxn01929, EC 2.1.1.97)
- H+ + 3-Hydroxyanthranilate => CO2 + o-Aminophenol (rxn01931, EC 4.1.1.-)
- 3 O2 + 2 3-Hydroxyanthranilate => 3 H2O2 + Cinnavalininate (rxn01932, EC 1.11.1.6)
- 2 O2 + 2 3-Hydroxyanthranilate => 2 H2O2 + 2 H+ + Cinnavalininate (rxn06212, EC 1.11.1.6)
- 3-Hydroxyanthranilate + Activated methyl group <=> 3-Methoxyanthranilate (rxn06213, EC 2.1.1.-)
- 4 O2 + 2 3-Hydroxyanthranilate => 2 H2O2 + 2 H+ + 2 O2- + Cinnavalininate (rxn11962, EC 1.11.1.21, 1.11.1.6)
- S-Adenosyl-L-methionine + 3-Hydroxyanthranilate <=> S-Adenosyl-homocysteine + H+ + 3-Methoxyanthranilate (rxn39351)
- O2 + 3-Hydroxyanthranilate => H2O + H+ + Quinolinate (rxn50060)